4-methoxy-17beta-estradiol (Homo sapiens): relations recorded in Recon X
Pathway Commons derived these pairs by rule from the database's reactions. Any PMIDs belong to those reactions, and may not test the pair.

4-methoxy-17beta-estradiol is produced from S-adenosyl-L-methionine [PMID 9380738, 11559542].
4-methoxy-17beta-estradiol is used to produce S-adenosyl-L-methionine [PMID 9380738, 11559542].
4-methoxy-17beta-estradiol reacts with S-adenosyl-L-homocysteine [PMID 9380738, 11559542].